USP35 (Homo sapiens): relations recorded in Comparative Toxicogenomics Database
This database curates links between chemicals and genes. Its gene-to-gene pairs are inferred by rule, often only because both genes are linked to the same chemical, so the cited papers may not show a direct effect.

USP35 has its state changed by AQP7 [PMID 11972053, 32406909]; AQP9 [PMID 11972053, 19341753, 32406909]; AS3MT [PMID 28537708, 32406909]; CTSL [PMID 23968587, 32406909]; GSTO1 [PMID 16930657, 32406909]; PNP [PMID 12928150, 19248796, 32406909]; SLCO1B1 [PMID 16479312, 32406909].
USP35 is affected by CGP 52608 [PMID 28238834]; FR900359 [PMID 37730182]; N(alpha)-methyl-L-tryptophan [PMID 31054353]; aristolochic acid A [PMID 33212167]; arsenite(3-) [PMID 32406909]; azathioprine [PMID 22623647]; benzo[a]pyrene [PMID 21632981, 27901495]; bisphenol A [PMID 31601247]; cisplatin [PMID 27392435]; copper(II) sulfate [PMID 19549813]; cyclosporin A [PMID 25562108]; fulvestrant [PMID 31601247]; leflunomide [PMID 28988120]; paracetamol [PMID 29067470, 33387578]; quercetin [PMID 21632981]; sunitinib [PMID 31533062]; urethane [PMID 28818685]; valproic acid [PMID 25979313, 29154799].
USP35 is in a complex with G3BP1; RORA.